Curated chemical-gene interactions, Comparative Toxicogenomics Database (part 1 of 2)
Organism: Rattus norvegicus

The compound affects the expression of mRNA:
- Abcb1b, Abcc2, Acot2, Apex1, Bcl2l1, Casp2, Casp6, Cat, Ccnb1, Cdc42, Cdk4, Cox4i1, Cox5a, Cox5b, Cox6a1, Cox6a2, Cox7a2, Cox8a, Cryab, Cryz, Cyp1a1, Cyp2c11, Cyp2c12, Cyp3a23-3a1, Cyp4f4, Cyp51, Dad1, Dao, Decr1, Dnaja1, Dut, Ephx1, Ephx2, Fosl2, Gadd45a, Gsr, Gsta3, Gstm1, Hmox2, Hsp90aa1, Hspa1a, Hspa8, Hspb1, Hspb2, Il1r2, Jun, Junb, Lta, Map2k1, Map2k2, Map2k5, Map3k1, Mapk1, Mapk14, Mapk6, Myc, Parp1, Polb, Por, Prdx2, Rps6ka1, Ssrp1, Stat5b, Sult1a1, Sult1c3, Sult1e1, Taok1, Tnfrsf1a, UGT1A6, Ugt2b15, UGT2B17, Ugt2b7 (PMID 16249259)

The compound results in increased expression of protein:
- Cat, Gclc, Gclm, Gpx1, Gsr, Hmox1, Nqo1, Sod1, Sod2 (PMID 29140578)
- Atf4, Atg5, Becn1, Casp12, Ddit3, Hspa5 (PMID 29870746)
- Capn1, Sqstm1 (PMID 28347754)
- Gsdmd, Nlrp3 (PMID 36347317)
- Bax (PMID 24577723)
- Nr4a1 (PMID 15016657)
- Slc25a4 (PMID 27717697)

The compound results in decreased expression of protein:
- Becn1, Ctsk, Lamtor1, Rab7a, Runx2 (PMID 34897960)
- Bcl2 (PMID 24577723)
- Keap1 (PMID 29140578)
- Slc25a5 (PMID 27717697)
- Sqstm1 (PMID 29870746)
- Topbp1 (PMID 38294748)

The compound results in increased expression of mRNA:
- Nr4a1, Nr4a2, Nr4a3 (PMID 15016657)
- Bax, Slc25a4 (PMID 27717697)
- Ctsk, Tnfrsf11b (PMID 34897960)

The compound results in decreased expression of mRNA:
- Bcl2, Slc25a5 (PMID 27717697)
- Cyp11a1, Star (PMID 21182167)
- Topbp1 (PMID 38294748)

The compound results in increased cleavage of protein:
- Casp1, Il1b (PMID 36347317)
- Casp3, Parp1 (PMID 24577723)
- Casp12 (PMID 29883672)

The compound results in increased phosphorylation of protein:
- Mapk1, Mapk3, Mapk14, Mapk8 (PMID 15925026)
- Eif2s1 (PMID 29870746)

The compound results in decreased activity of protein:
- Cat, Gsr, Sod1, Sod2 (PMID 21182167)

The compound results in increased activity of protein:
- Alad (PMID 21360559)
- Casp3 (PMID 27717697)
- Cat (PMID 16897041)

The compound results in increased expression of protein modified form:
- Casp3, Casp9, Eif2s1 (PMID 30605698)

The compound affects the localization of protein:
- Aifm1, Endog (PMID 24577723)

The compound results in increased secretion of protein:
- Il1b (PMID 36347317)

The compound results in decreased expression of protein modified form:
- Map1lc3b (PMID 34897960)

Interactions in context:
- pyrazolanthrone inhibits the reaction [the compound affects the localization of AIFM1 protein] (PMID 24577723, 25043952)
- U 0126 inhibits the reaction [the compound affects the localization of AIFM1 protein] (PMID 24577723, 25043952)
- the compound inhibits the reaction [Dithiothreitol results in increased activity of ALAD protein] (PMID 21360559)
- [the compound results in increased activity of ALAD protein] which results in increased chemical synthesis of Porphobilinogen (PMID 21360559)
- Chloroquine promotes the reaction [the compound results in increased expression of ATF4 protein] (PMID 29870746)
- KN 93 inhibits the reaction [the compound results in increased expression of ATF4 protein] (PMID 29883672)
- Sirolimus inhibits the reaction [the compound results in increased expression of ATF4 protein] (PMID 29870746)
- Thioctic Acid inhibits the reaction [the compound results in increased expression of ATF4 protein] (PMID 30605698)
- Chloroquine inhibits the reaction [the compound results in increased expression of ATG5 protein] (PMID 29870746)
- [Sirolimus co-treated with the compound] results in increased expression of ATG5 mRNA (PMID 29870746)
- 2-aminoethoxydiphenylborane inhibits the reaction [the compound results in increased expression of BAX protein] (PMID 29883672)
- puerarin inhibits the reaction [the compound results in increased expression of BAX mRNA] (PMID 27717697)
- puerarin inhibits the reaction [the compound results in increased expression of BAX protein] (PMID 27717697)
- pyrazolanthrone inhibits the reaction [the compound results in increased expression of BAX protein] (PMID 24577723, 25043952)
- salubrinal inhibits the reaction [the compound results in increased expression of BAX protein] (PMID 30605698)
- Thioctic Acid inhibits the reaction [the compound results in increased expression of BAX protein] (PMID 30605698)
- U 0126 inhibits the reaction [the compound results in increased expression of BAX protein] (PMID 24577723, 25043952)
- 2-aminoethoxydiphenylborane inhibits the reaction [the compound results in decreased expression of BCL2 protein] (PMID 29883672)
- puerarin inhibits the reaction [the compound results in decreased expression of BCL2 mRNA] (PMID 27717697)
- puerarin inhibits the reaction [the compound results in decreased expression of BCL2 protein] (PMID 27717697)
- pyrazolanthrone inhibits the reaction [the compound results in decreased expression of BCL2 protein] (PMID 24577723, 25043952)
- salubrinal inhibits the reaction [the compound results in decreased expression of BCL2 protein] (PMID 30605698)
- Thioctic Acid inhibits the reaction [the compound results in decreased expression of BCL2 protein] (PMID 30605698)
- U 0126 inhibits the reaction [the compound results in decreased expression of BCL2 protein] (PMID 24577723, 25043952)
- Chloroquine inhibits the reaction [the compound results in increased expression of BECN1 protein] (PMID 29870746)
- [Sirolimus co-treated with the compound] results in increased expression of BECN1 mRNA (PMID 29870746)
- U 0126 inhibits the reaction [the compound results in increased expression of BECN1 protein] (PMID 29870746)
- 1,2-bis(2-aminophenoxy)ethane N,N,N',N'-tetraacetic acid acetoxymethyl ester inhibits the reaction [the compound results in increased expression of CAPN1 protein] (PMID 28347754)
- 2-aminoethyl diphenylborinate inhibits the reaction [the compound results in increased expression of CAPN1 protein] (PMID 28347754)
- Thapsigargin promotes the reaction [the compound results in increased expression of CAPN1 protein] (PMID 28347754)
- Acetylcysteine inhibits the reaction [the compound results in increased cleavage of CASP1 protein] (PMID 36347317)
- 2-aminoethoxydiphenylborane inhibits the reaction [the compound results in increased cleavage of CASP12 protein] (PMID 29883672)
- Caspase Inhibitors inhibits the reaction [the compound results in increased expression of CASP12 protein modified form] (PMID 30605698)
- Chloroquine promotes the reaction [the compound results in increased expression of CASP12 protein] (PMID 29870746)
- KN 93 inhibits the reaction [the compound results in increased cleavage of CASP12 protein] (PMID 29883672)
- Sirolimus inhibits the reaction [the compound results in increased expression of CASP12 protein] (PMID 29870746)
- U 0126 promotes the reaction [the compound results in increased expression of CASP12 protein] (PMID 29870746)
- 2-aminoethoxydiphenylborane inhibits the reaction [the compound results in increased cleavage of CASP3 protein] (PMID 29883672)
- Caspase Inhibitors inhibits the reaction [the compound results in increased expression of CASP3 protein modified form] (PMID 30605698)
- KN 93 inhibits the reaction [the compound results in increased cleavage of CASP3 protein] (PMID 29883672)
- puerarin inhibits the reaction [the compound results in increased activity of CASP3 protein] (PMID 27717697)
- pyrazolanthrone inhibits the reaction [the compound results in increased cleavage of CASP3 protein] (PMID 24577723, 25043952)
- Thioctic Acid inhibits the reaction [the compound results in increased expression of CASP3 protein modified form] (PMID 30605698)
- U 0126 inhibits the reaction [the compound results in increased cleavage of CASP3 protein] (PMID 24577723, 25043952)
- Thioctic Acid inhibits the reaction [the compound results in increased expression of CASP9 protein modified form] (PMID 30605698)
- [the compound co-treated with lead acetate] results in increased activity of CAT protein (PMID 16897041)
- puerarin inhibits the reaction [the compound results in increased activity of CAT protein] (PMID 34897960)
- Trehalose inhibits the reaction [the compound results in increased expression of CAT protein] (PMID 29140578)
- puerarin inhibits the reaction [the compound results in decreased expression of CTSK protein] (PMID 34897960)
- puerarin inhibits the reaction [the compound results in increased expression of CTSK mRNA] (PMID 34897960)
- [the compound co-treated with lead acetate] results in decreased expression of CYP11A1 mRNA (PMID 21182167)
- Chloroquine promotes the reaction [the compound results in increased expression of DDIT3 protein] (PMID 29870746)
- KN 93 inhibits the reaction [the compound results in increased expression of DDIT3 protein] (PMID 29883672)
- salubrinal inhibits the reaction [the compound results in increased expression of DDIT3 protein] (PMID 30605698)
- Sirolimus inhibits the reaction [the compound results in increased expression of DDIT3 protein] (PMID 29870746)
- Thioctic Acid inhibits the reaction [the compound results in increased expression of DDIT3 protein] (PMID 30605698)
- U 0126 promotes the reaction [the compound results in increased expression of DDIT3 protein] (PMID 29870746)
- salubrinal inhibits the reaction [the compound results in increased expression of EIF2S1 protein modified form] (PMID 30605698)
- Sirolimus inhibits the reaction [the compound results in increased phosphorylation of EIF2S1 protein] (PMID 29870746)
- Thioctic Acid inhibits the reaction [the compound results in increased expression of EIF2S1 protein modified form] (PMID 30605698)
- U 0126 promotes the reaction [the compound results in increased phosphorylation of EIF2S1 protein] (PMID 29870746)
- pyrazolanthrone inhibits the reaction [the compound affects the localization of ENDOG protein] (PMID 24577723)
- U 0126 inhibits the reaction [the compound affects the localization of ENDOG protein] (PMID 24577723)
- Trehalose inhibits the reaction [the compound results in increased expression of GCLC protein] (PMID 29140578)
- Trehalose inhibits the reaction [the compound results in increased expression of GCLM protein] (PMID 29140578)
- [the compound results in increased abundance of Cadmium] which results in decreased expression of GPI mRNA (PMID 33404196)
- puerarin inhibits the reaction [[the compound results in increased abundance of Cadmium] which results in decreased expression of GPI mRNA] (PMID 33404196)
- Trehalose inhibits the reaction [the compound results in increased expression of GPX1 protein] (PMID 29140578)
- Acetylcysteine inhibits the reaction [the compound results in increased expression of GSDMD protein] (PMID 36347317)
- Trehalose inhibits the reaction [the compound results in increased expression of GSR protein] (PMID 29140578)
- [the compound results in increased abundance of Cadmium] which results in decreased expression of HK1 mRNA (PMID 33404196)
- puerarin inhibits the reaction [[the compound results in increased abundance of Cadmium] which results in decreased expression of HK1 mRNA] (PMID 33404196)
- Trehalose inhibits the reaction [the compound results in increased expression of HMOX1 protein] (PMID 29140578)
- Chloroquine promotes the reaction [the compound results in increased expression of HSPA5 protein] (PMID 29870746)
- KN 93 inhibits the reaction [the compound results in increased expression of HSPA5 protein] (PMID 29883672)
- Sirolimus inhibits the reaction [the compound results in increased expression of HSPA5 protein] (PMID 29870746)
- Thioctic Acid inhibits the reaction [the compound results in increased expression of HSPA5 protein] (PMID 30605698)
- U 0126 promotes the reaction [the compound results in increased expression of HSPA5 protein] (PMID 29870746)
- Acetylcysteine inhibits the reaction [the compound results in increased cleavage of IL1B protein] (PMID 36347317)
- Acetylcysteine inhibits the reaction [the compound results in increased secretion of IL1B protein] (PMID 36347317)
- Trehalose inhibits the reaction [the compound results in decreased expression of KEAP1 protein] (PMID 29140578)
- 1,2-bis(2-aminophenoxy)ethane N,N,N',N'-tetraacetic acid acetoxymethyl ester inhibits the reaction [the compound affects the localization of [LAMP1 protein co-treated with MAP1LC3B protein]] (PMID 28347754)
- 2-aminoethoxydiphenyl borate inhibits the reaction [the compound affects the localization of [LAMP1 protein co-treated with MAP1LC3B protein]] (PMID 28347754)
- Acetylcysteine inhibits the reaction [the compound affects the localization of [LAMP1 protein co-treated with MAP1LC3B protein]] (PMID 28347754)
- the compound affects the localization of [LAMP1 protein co-treated with MAP1LC3B protein] (PMID 28347754)
- Thapsigargin promotes the reaction [the compound affects the localization of [LAMP1 protein co-treated with MAP1LC3B protein]] (PMID 28347754)
- puerarin promotes the reaction [the compound results in decreased expression of LAMTOR1 protein] (PMID 34897960)
- [the compound results in increased abundance of Cadmium] which results in decreased expression of LDHA protein (PMID 33404196)
- puerarin inhibits the reaction [[the compound results in increased abundance of Cadmium] which results in decreased expression of LDHA protein] (PMID 33404196)
- 1,2-bis(2-aminophenoxy)ethane N,N,N',N'-tetraacetic acid acetoxymethyl ester inhibits the reaction [the compound affects the localization of [RAB7A protein co-treated with MAP1LC3B protein]] (PMID 28347754)
- 2-aminoethoxydiphenyl borate inhibits the reaction [the compound affects the localization of [RAB7A protein co-treated with MAP1LC3B protein]] (PMID 28347754)
- Acetylcysteine inhibits the reaction [the compound affects the localization of [RAB7A protein co-treated with MAP1LC3B protein]] (PMID 28347754)
- the compound affects the localization of [RAB7A protein co-treated with MAP1LC3B protein] (PMID 28347754)
- puerarin inhibits the reaction [the compound results in decreased expression of MAP1LC3B protein modified form] (PMID 34897960)
- Thapsigargin promotes the reaction [the compound affects the localization of [RAB7A protein co-treated with MAP1LC3B protein]] (PMID 28347754)
- KN 93 inhibits the reaction [the compound results in increased phosphorylation of MAPK1 protein] (PMID 29883672)
- U 0126 inhibits the reaction [the compound results in increased phosphorylation of MAPK1 protein] (PMID 24577723, 25043952)
- bisindolylmaleimide I inhibits the reaction [the compound results in increased phosphorylation of MAPK14 protein] (PMID 15925026)
- KN 93 inhibits the reaction [the compound results in increased phosphorylation of MAPK3 protein] (PMID 29883672)
- U 0126 inhibits the reaction [the compound results in increased phosphorylation of MAPK3 protein] (PMID 24577723, 25043952)
- the compound inhibits the reaction [NGF protein results in increased uptake of Calcium] (PMID 1374475)
- Acetylcysteine inhibits the reaction [the compound results in increased expression of NLRP3 protein] (PMID 36347317)
- Trehalose inhibits the reaction [the compound results in increased expression of NQO1 protein] (PMID 29140578)
- puerarin inhibits the reaction [the compound results in increased cleavage of PARP1 protein] (PMID 27717697)
- pyrazolanthrone inhibits the reaction [the compound results in increased cleavage of PARP1 protein] (PMID 24577723, 25043952)
- U 0126 inhibits the reaction [the compound results in increased cleavage of PARP1 protein] (PMID 24577723, 25043952)
- [the compound results in increased abundance of Cadmium] which results in decreased expression of PFKP mRNA (PMID 33404196)
- puerarin inhibits the reaction [[the compound results in increased abundance of Cadmium] which results in decreased expression of PFKP mRNA] (PMID 33404196)
- [the compound results in increased abundance of Cadmium] which results in decreased expression of PGAM1 mRNA (PMID 33404196)
- puerarin inhibits the reaction [[the compound results in increased abundance of Cadmium] which results in decreased expression of PGAM1 mRNA] (PMID 33404196)
- [the compound results in increased abundance of Cadmium] which results in decreased expression of PPARGC1A protein (PMID 33404196)
- puerarin inhibits the reaction [[the compound results in increased abundance of Cadmium] which results in decreased expression of PPARGC1A protein] (PMID 33404196)
- puerarin inhibits the reaction [the compound results in decreased expression of RUNX2 protein] (PMID 34897960)
- [the compound results in increased abundance of Cadmium] which results in decreased expression of SIRT1 protein (PMID 33404196)
- puerarin inhibits the reaction [[the compound results in increased abundance of Cadmium] which results in decreased expression of SIRT1 protein] (PMID 33404196)
- puerarin inhibits the reaction [the compound results in increased expression of SLC25A4 mRNA] (PMID 27717697)
- puerarin inhibits the reaction [the compound results in increased expression of SLC25A4 protein] (PMID 27717697)
- puerarin inhibits the reaction [the compound results in decreased expression of SLC25A5 mRNA] (PMID 27717697)
- puerarin inhibits the reaction [the compound results in decreased expression of SLC25A5 protein] (PMID 27717697)
- [the compound results in increased abundance of Cadmium] which results in decreased expression of SLC2A1 protein (PMID 33404196)
- puerarin inhibits the reaction [[the compound results in increased abundance of Cadmium] which results in decreased expression of SLC2A1 protein] (PMID 33404196)
- Trehalose inhibits the reaction [the compound results in increased expression of SOD1 protein] (PMID 29140578)
- Trehalose inhibits the reaction [the compound results in increased expression of SOD2 protein] (PMID 29140578)
- Chloroquine inhibits the reaction [the compound results in decreased expression of SQSTM1 protein] (PMID 29870746)
- puerarin promotes the reaction [the compound results in increased expression of SQSTM1 protein] (PMID 34897960)
- [Sirolimus co-treated with the compound] results in decreased expression of SQSTM1 mRNA (PMID 29870746)
- U 0126 inhibits the reaction [the compound results in decreased expression of SQSTM1 protein] (PMID 29870746)
- the compound affects the localization of and results in decreased expression of TFEB protein (PMID 36347317)
- puerarin promotes the reaction [the compound results in increased expression of TNFRSF11B mRNA] (PMID 34897960)
- [the compound co-treated with puerarin] results in increased expression of TNFSF11 mRNA (PMID 34897960)
- [the compound results in increased abundance of Cadmium] which results in increased expression of UCP2 protein (PMID 33404196)
- puerarin inhibits the reaction [[the compound results in increased abundance of Cadmium] which results in increased expression of UCP2 protein] (PMID 33404196)

Effects on cell and tissue processes:
- the compound results in decreased activation of protein kinase B activity, in Leg, Bone and Bones (PMID 34897960)
- [the compound results in increased negative regulation of protein serine/threonine kinase activity] which results in decreased AMP-activated protein kinase activity, in Leg, Bone and Bones (PMID 34897960)
- the compound results in increased apoptotic chromosome condensation, in Cerebral Cortex (PMID 30605698)
- Thioctic Acid inhibits the reaction [the compound results in increased apoptotic chromosome condensation], in Cerebral Cortex (PMID 30605698)
- the compound results in increased apoptotic nuclear changes, in Cerebral Cortex, Neurons, Cells, Cultured (PMID 30605698)
- Caspase Inhibitors inhibits the reaction [the compound results in increased apoptotic nuclear changes], in Cerebral Cortex, Neurons, Cells, Cultured (PMID 30605698)
- salubrinal inhibits the reaction [the compound results in increased apoptotic nuclear changes], in Cerebral Cortex, Neurons, Cells, Cultured (PMID 30605698)
- Thioctic Acid inhibits the reaction [the compound results in increased apoptotic nuclear changes], in Cerebral Cortex, Neurons, Cells, Cultured (PMID 30605698)
- 2-aminoethoxydiphenylborane inhibits the reaction [the compound results in increased apoptotic process], in Skull, Osteoblasts, Cells, Cultured (PMID 29883672)
- the compound results in increased apoptotic process, in Cerebral Cortex, Neurons, Cells, Cultured (PMID 25043952)
- the compound results in increased apoptotic process, in PC12 Cells (PMID 24577723)
- the compound results in increased apoptotic process, in Kidney Tubules, Proximal, Cells, Cultured (PMID 23534466, 27717697, 29870746)
- the compound results in increased apoptotic process, in Skull, Osteoblasts, Cells, Cultured (PMID 29883672)
- the compound results in increased apoptotic process, in Kidney, Epithelial Cells, Cell Line (PMID 29870746)
- Chloroquine promotes the reaction [the compound results in increased apoptotic process], in Kidney, Epithelial Cells, Cell Line (PMID 29870746)
- KN 93 inhibits the reaction [the compound results in increased apoptotic process], in Skull, Osteoblasts, Cells, Cultured (PMID 29883672)

Compound: cadmium acetate (MeSH C028031)
